# Serine/threonine-protein phosphatase 4 catalytic subunit (gene PPP4C, UniProt A6H772, BMDBP00647)

Organism: Bos taurus
Type: enzyme
EC: 3.1.3.16
General function: Signal transduction mechanisms
Specific function: Protein phosphatase that is involved in many processes such as microtubule organization at centrosomes, maturation of spliceosomal snRNPs, apoptosis, DNA repair, tumor necrosis factor (TNF)-alpha signaling, activation of c-Jun N-terminal kinase MAPK8, regulation of histone acetylation, DNA damage checkpoint signaling, NF-kappa-B activation and cell migration. The PPP4C-PPP4R1 PP4 complex may play a role in dephosphorylation and regulation of HDAC3. The PPP4C-PPP4R2-PPP4R3A PP4 complex specifically dephosphorylates H2AFX phosphorylated on Ser-140 (gamma-H2AFX) generated during DNA replication and required for DNA double strand break repair. Dephosphorylates NDEL1 at CDK1 phosphorylation sites and negatively regulates CDK1 activity in interphase. In response to DNA damage, catalyzes RPA2 dephosphorylation, an essential step for DNA repair since it allows the efficient RPA2-mediated recruitment of RAD51 to chromatin.

## Associated metabolites
Iron; Manganese